SEC24 (SGD:S000001371)
Organism: Saccharomyces cerevisiae S288C
Type: Gene Ontology causal activity model

Annotated activities:
- SEC24 acts in macroautophagy [mutant phenotype: PMID 11694599]
- SEC24 acts in COPII-coated vesicle cargo loading [direct assay: PMID 12941277]
- SEC24 has signal sequence receptor activity [mutant phenotype: PMID 12941277]
- SEC24 has zinc ion binding [automatically integrated combinatorial: PMID 30358795]
Other statements:
- SEC24 (located in fungal-type vacuole membrane) [high throughput direct assay: PMID 26928762]
- SEC24 (part of COPII vesicle coat) [direct assay: PMID 8004676]